GR 127935
Rattus norvegicus, Comparative Toxicogenomics Database, MeSH C090701

GR 127935 binds to protein:
- Htr1b (PMID 11888550)

Interactions in context:
- [GR 127935 binds to and results in decreased activity of 5-HT1B protein] which results in decreased susceptibility to Cocaine (PMID 19211971)
- GR 127935 promotes the reaction [Phenylephrine binds to and results in increased activity of ADRA1A protein] (PMID 16545797)
- GR 127935 inhibits the reaction [eletriptan results in decreased expression of CALCA mRNA] (PMID 14715155)
- GR 127935 inhibits the reaction [Sumatriptan results in decreased expression of CALCA mRNA] (PMID 14715155)
- GR 127935 binds to and results in decreased activity of HTR2A protein (PMID 9109356)
- [[volinanserin binds to and results in decreased activity of HTR2A protein] which co-treated with GR 127935] results in decreased susceptibility to Methamphetamine (PMID 11751031)
